(-)-solanapyrone-A lyase (decyclizing)
KEGG reaction R09918

[Equation]
Prosolanapyrone III <=> (-)-Solanapyrone A

[Compounds]
* Prosolanapyrone III (C19934, C18H22O4)
* (-)-Solanapyrone A (C20201, C18H22O4)

[Substrate-product pairs]
* Prosolanapyrone III / (-)-Solanapyrone A (RC02695)

[Enzymes]
* prosolanapyrone-III cycloisomerase (EC 5.5.1.20)

[Cross-references]
* RHEA: 31686
